Organism: Homo sapiens
Source: DisGeNet, disease

Members (22):
1. BDKRB1, BDKRB2, CNR1, GRM1, GRM2, GRM3, GRM4, GRM5, KCNC4, KDR, NPY, NPY2R, P2RX4, P2RX7, SLC12A2, SLC12A5, SLC1A1, SLIT2, TEK, TRPV1, VDR, VEGFA

Category: Epilepsy, Benign Psychomotor, Childhood